muraglitazar
Homo sapiens, Comparative Toxicogenomics Database, MeSH C500085

Interactions in context:
- [muraglitazar co-treated with Oleic Acid] results in increased expression of ACOX1 mRNA (PMID 24534255)
- [Oleic Acid co-treated with muraglitazar] results in increased expression of ALB mRNA (PMID 24534255)
- [Oleic Acid co-treated with muraglitazar] results in increased expression of APOC3 mRNA (PMID 24534255)
- muraglitazar promotes the reaction [Oleic Acid results in increased expression of CPT1A mRNA] (PMID 24534255)
- [muraglitazar co-treated with Oleic Acid] results in increased expression of CPT2 mRNA (PMID 24534255)
- [Oleic Acid co-treated with muraglitazar] results in increased expression of ECH1 mRNA (PMID 24534255)
- [Oleic Acid co-treated with muraglitazar] results in increased expression of NR1H3 mRNA (PMID 24534255)
- [Oleic Acid co-treated with muraglitazar] results in increased expression of NR1H4 mRNA (PMID 24534255)
- [Oleic Acid co-treated with muraglitazar] results in increased expression of NR1I3 mRNA (PMID 24534255)
- muraglitazar promotes the reaction [Oleic Acid results in increased expression of PLIN2 mRNA] (PMID 24534255)
- muraglitazar promotes the reaction [Oleic Acid results in increased expression of PLIN4 mRNA] (PMID 24534255)
- muraglitazar binds to and results in increased activity of PPARA protein (PMID 17426106, 17675651)
- muraglitazar binds to and results in increased activity of PPARG protein (PMID 17426106, 17675651)
- [Oleic Acid co-treated with muraglitazar] results in increased expression of SCD1 mRNA (PMID 24534255)
- UGT1A1 protein results in increased glucuronidation of muraglitazar (PMID 17898154)
- UGT1A3 protein results in increased glucuronidation of muraglitazar (PMID 17898154)
- UGT1A9 protein results in increased glucuronidation of muraglitazar (PMID 17898154)

Effects on cell and tissue processes:
- [Oleic Acid co-treated with muraglitazar] results in increased fatty acid oxidation, in Liver, Cell Line, Tumor (PMID 24534255)
